Organism: Akkermansia muciniphila (strain ATCC BAA-835 / DSM 22959 / JCM 33894 / BCRC 81048 / CCUG 64013 / CIP 107961 / Muc)

Sub-pathway: isopentenyl diphosphate from 1-deoxy-D-xylulose 5-phosphate
Step 4 of 6: 2-C-methyl-D-erythritol 2,4-cyclodiphosphate synthase, gene ispF (Amuc_1243), UniProt B2URI3, EC 4.6.1.12
  4-CDP-2-C-methyl-D-erythritol 2-phosphate = 2-C-methyl-D-erythritol 2,4-cyclic diphosphate + CMP [RHEA:23864]
  Cofactors: a divalent metal cation
  Evidence for the pathway: by sequence model
Step 5 of 6: 4-hydroxy-3-methylbut-2-en-1-yl diphosphate synthase (flavodoxin), gene ispG (Amuc_1388), UniProt B2UKT9, EC 1.17.7.3
  (2E)-4-hydroxy-3-methylbut-2-enyl diphosphate + oxidized [flavodoxin] + H2O + 2 H(+) = 2-C-methyl-D-erythritol 2,4-cyclic diphosphate + reduced [flavodoxin] [RHEA:43604]
  Cofactors: [4Fe-4S] cluster
  Evidence for the pathway: by sequence model

Pathway: isopentenyl diphosphate biosynthesis via DXP pathway (isoprenoid biosynthesis) in Akkermansia muciniphila (strain ATCC BAA-835 / DSM 22959 / JCM 33894 / BCRC 81048 / CCUG 64013 / CIP 107961 / Muc).
